MAP3K20 (sterile alpha motif and leucine zipper containing kinase AZK)
Signalling relations curated in SPIKE. Organism: Homo sapiens.

- Interacts with: MAP3K20 (IP) [PMID 10924358]; MAP3K20 (IP) [PMID 10924358]; SFN [PMID 15778465]; ZNF567 (Y2H) [PMID 16189514]